Operon: citB to yneN operon
Species: Bacillus subtilis 168
Database: SubtiWiki

Genes in order:
1. citB (BSU_18000): aconitase, trigger enzyme
2. yneN (BSU_18010): unknown

Repressed by: ccpA, ccpC, codY
Translation repression: fsra
Sigma factor: sigA
